Automatic matches of the figure's words to Homo sapiens gene names (unchecked): SUFU, SMO, BOC, GAS1

Paper: PMC4316382
Pathway figure: BMolecular Pathways: Novel Approaches for Improved Therapeutic Targeting of Hedgehog Signaling in Cancer Stem Cells
